A compound

Properties
- Formula: C10H16N2O7
- Exact mass: 276.0958
- Mol weight: 276.24

Name of this compound: Glutamyl-glutamic acid
KEGG compound C01425
Also called: L-alpha-Glutamyl-L-glutamic acid; Glu-Glu

Cross-references
- CAS: 3929-61-1
- PubChem: 4610
- ChEBI: 5390
- NIKKAJI: J364.668H
